Ferroptosis by PI3K/Akt signaling pathway: a promising therapeutic axis in cancer
Regulation of ferroptosis by PI3K/Akt signaling pathway: a promising therapeutic axis in cancer. Hua Su, et al. Front Cell Dev Biol. 2024;12(NA). PMC10982379, F1

An overview of ferroptosis pathways including amino acid, lipid, and iron metabolism

Candidate Homo sapiens genes, from OCR of the figure and alias matching: TF, STEAP3, SLC1A5, GLS, GSS, ACSL4, LPCAT3, GPX4, ALOX15
